Organism: Vesicomyosocius okutanii subsp. Calyptogena okutanii (strain HA)

Sub-pathway: malonyl-CoA from acetyl-CoA
Step 1 of 1: Acetyl-coenzyme A carboxylase carboxyl transferase subunit alpha, gene accA (COSY_0127), UniProt A5CXS3, EC 2.1.3.15
  N(6)-carboxybiotinyl-L-lysyl-[protein] + acetyl-CoA = N(6)-biotinyl-L-lysyl-[protein] + malonyl-CoA [RHEA:54728]
  Location: Cytoplasm
  Evidence for the pathway: by sequence model

Pathway: malonyl-CoA biosynthesis (lipid metabolism) in Vesicomyosocius okutanii subsp. Calyptogena okutanii (strain HA).
